hexyl cinnamic aldehyde
Homo sapiens, Comparative Toxicogenomics Database, MeSH C080043

Hexyl cinnamic aldehyde results in increased expression of mRNA:
- AKR1B1, AKR1B10, AKR1C1, AKR1C3, CAT, FECH, FTL, G6PD, GCLC, GCLM, GPX3, GSR, HMOX1, MAFF, MAFG, MAFK, ME1, MGST1, MT1X, NQO1, PGD, PTGR1, SOD1, SOD2, SOD3, SRXN1, TXN2, TXNRD1, TXNRD2, UGT1A6 (PMID 20566472)
- ATF3, CXCL8 (PMID 27965148)
- MIR146A (PMID 37326882)

Hexyl cinnamic aldehyde results in increased expression of protein:
- CCL4 (PMID 18353026)
- CD80 (PMID 31958493)
- CD86 (PMID 37326882)
- VEGFA (PMID 25617811)

Hexyl cinnamic aldehyde results in decreased expression of protein:
- CCR7 (PMID 37326882)
- CXCL14 (PMID 31734321)

Hexyl cinnamic aldehyde results in decreased activity of protein:
- DIO2, DIO3 (PMID 30561685)

Hexyl cinnamic aldehyde results in increased secretion of protein:
- CXCL8 (PMID 31958493)

Hexyl cinnamic aldehyde results in decreased expression of mRNA:
- MIR27A (PMID 37326882)

Interactions in context:
- [hexyl cinnamic aldehyde co-treated with IL4 protein co-treated with TNF protein co-treated with Ionomycin] results in increased expression of CD80 protein (PMID 31958493)
- [hexyl cinnamic aldehyde co-treated with IL4 protein co-treated with TNF protein co-treated with Ionomycin] results in increased expression of CD86 protein (PMID 31958493)
- PRKCB protein affects the reaction [hexyl cinnamic aldehyde results in increased expression of CD86 protein] (PMID 37326882)
- PRKCB protein affects the reaction [hexyl cinnamic aldehyde results in increased expression of MIR146A mRNA] (PMID 37326882)

Effects on cell and tissue processes:
- hexyl cinnamic aldehyde results in increased positive regulation of transcription from RNA polymerase II promoter in response to oxidative stress, in Keratinocytes, Cell Line (PMID 32335162)
